Curated chemical-gene interactions, Comparative Toxicogenomics Database
Organism: organism not stated

Effects on cell and tissue processes:
- the compound results in decreased histone acetyltransferase activity (PMID 29155171)
- [the compound results in decreased histone acetyltransferase activity] which results in increased negative regulation of histone acetylation (PMID 29155171)
- the compound results in increased negative regulation of histone acetylation (PMID 29054681)

Compound: anacardic acid (MeSH C088115)
